Gives a diagrammatic representation of the major cytokine signaling pathways involved in pediatric inflammation
Pediatric health: mechanistic insights into inflammatory diseases and emerging therapeutic pathway-targeted approaches. Qi Zhou, et al. Transl Pediatr. 2026 May 26;15(5). PMC13263523, F3

Gives a diagrammatic representation of the major cytokine signaling pathways involved in pediatric inflammation. It demonstrates how IL-1, IL-6, TNF-α, and IL-17 can interact with the NF-κB, JAK/STAT, or other pathways to promote and exacerbate inflammation and tissue injury. The diagram understanding the role of cytokine dysregulation and its contribution to conditions such as asthma, IBD, and JIA. IBD, inflammatory bowel disease; IL, interleukin; JIA, juvenile idiopathic arthritis; TNF-α, tumor necrosis factor-alpha

Possible Homo sapiens genes, matched automatically to the figure's text: IL1B, IL6, TNF, NFKB1, SOAT1, STAT1, STAT2, STAT3, STAT4, STAT6, STAT5A, STAT5B, JAK1, JAK2, JAK3, TYK2, IL17A
